Regulon: RAP2.12 regulon
Species: Arabidopsis thaliana
Database: AGRIS AtRegNet
Regulator gene: AT1G53910, uncharacterized protein

Targets (3):
- VND7 (AT1G71930), vascular related NAC-domain protein 7: direct, Taylor-Teeples et al. 2014, PMID 25533953
- PHB (AT2G34710), Homeobox-leucine zipper family protein / lipid-binding START domain-containing protein: direct, Taylor-Teeples et al. 2014, PMID 25533953
- HCT (AT5G48930), hydroxycinnamoyl-CoA shikimate/quinate hydroxycinnamoyl transferase: direct, Taylor-Teeples et al. 2014, PMID 25533953
